perfluoroundecanoic acid
Pusa sibirica, Comparative Toxicogenomics Database, MeSH C586085

Perfluoroundecanoic acid results in increased activity of protein:
- PPARA (PMID 18504957)
